A compound

Properties
  Formula: C15H14O7
  Exact mass: 306.0740
  Mol weight: 306.27

Reactions
  this compound + 2 NADP+ <=> Delphinidin + 2 NADPH + H+ (R06543, EC 1.3.1.77)

Pathways
  Flavonoid biosynthesis (map00941)
  Biosynthesis of secondary metabolites (map01110)

Classification
  Lipids > PK  Polyketides > PK12 Flavonoids > PK1202 Flavans, Flavanols and Leucoanthocyanidins
  Phytochemical compounds > Flavonoids > Flavonoids > Flavan 3-ols
  Dietary phytochemicals [br08012.html] > Flavonoids

Name of this compound: (-)-Epigallocatechin
KEGG compound C12136
Also called: Epigallocatechol

Cross-references
  CAS: 970-74-1
  PubChem: 14283
  ChEBI: 42255
  LIPIDMAPS: LMPK12020004
  KNApSAcK: C00008818
  PDB-CCD: EGT[PDBj]
  NIKKAJI: J277.681B
